# Insulin Sensitivity
Organism: Homo sapiens
Source: DisGeNet, disease

Members (52):
ACACB, ADIPOQ, ADRB2, AHR, AR, C3, CASP1, CD36, CPE, CTF1, EGFR, GH1, GNAS, GPX3, HMGA1, HMOX1, HSD11B1, IGFALS, IGFBP2, INS, INSR, IRS1, IRS2, KCNJ11, KLF14, LEP, LEPR, LIPC, MC4R, NEIL1, NOS3, NR4A1, NR4A3, PIK3R1, PLTP, PPARA, PPARG, PRKAA1, PRKAA2, PTEN, PTPN1, RETN, SELENOP, SIRT1, SLC2A4, SOD2, SREBF1, SREBF2, STS, TNF
TRIB3, XBP1